CDK5-CDK5R1 complex

Organism: Homo sapiens

Reactions it takes part in
Cyclin-dependent-like kinase 5 (CDK5) => CDK5-CDK5R1 complex
Dual specificity mitogen-activated protein kinase kinase 1 + CDK5-CDK5R1 complex + Phosphate => Dual specificity mitogen-activated protein kinase kinase 1 (MAP2K1) with phosphate

Subunits
Cyclin-dependent-like kinase 5 (CDK5, UniProt Q00535), EC 2.7.11.1. Proline-directed serine/threonine-protein kinase essential for neuronal cell cycle arrest and differentiation and may be involved in apoptotic cell death in neuronal diseases by triggering abortive cell cycle re-entry. Interacts with D1 and D3-type G1 cyclins. Phosphorylates SRC, NOS3, VIM/vimentin, p35/CDK5R1, MEF2A, SIPA1L1, SH3GLB1, PXN, PAK1, MCAM/MUC18, SEPT5, SYN1, DNM1, AMPH, SYNJ1, CDK16, RAC1, RHOA, CDC42, TONEBP/NFAT5, MAPT/TAU, MAP1B, histone H1, p53/TP53, HDAC1, APEX1, PTK2/FAK1, huntingtin/HTT, ATM, MAP2, NEFH and NEFM. Regulates several neuronal development and physiological processes including neuronal survival, migration and differentiation, axonal and neurite growth, synaptogenesis, oligodendrocyte differentiation, synaptic plasticity and neurotransmission, by phosphorylating key proteins. Activated by interaction with CDK5R1 (p35) and CDK5R2 (p39), especially in post-mitotic neurons, and promotes CDK5R1 (p35) expression in an autostimulation loop. Phosphorylates many downstream substrates such as Rho and Ras family small GTPases (e.g. PAK1, RAC1, RHOA, CDC42) or microtubule-binding proteins (e.g. MAPT/TAU, MAP2, MAP1B), and modulates actin dynamics to regulate neurite growth and/or spine morphogenesis. Phosphorylates also exocytosis associated proteins such as MCAM/MUC18, SEPT5, SYN1, and CDK16/PCTAIRE1 as well as endocytosis associated proteins such as DNM1, AMPH and SYNJ1 at synaptic terminals. In the mature central nervous system (CNS), regulates neurotransmitter movements by phosphorylating substrates associated with neurotransmitter release and synapse plasticity; synaptic vesicle exocytosis, vesicles fusion with the presynaptic membrane, and endocytosis. Promotes cell survival by activating anti-apoptotic proteins BCL2 and STAT3, and negatively regulating of JNK3/MAPK10 activity. Phosphorylation of p53/TP53 in response to genotoxic and oxidative stresses enhances its stabilization by preventing ubiquitin ligase-mediated proteasomal degradation, and induces transactivation of p53/TP53 target genes, thus regulating apoptosis. Phosphorylation of p35/CDK5R1 enhances its stabilization by preventing calpain-mediated proteolysis producing p25/CDK5R1 and avoiding ubiquitin ligase-mediated proteasomal degradation. During aberrant cell-cycle activity and DNA damage, p25/CDK5 activity elicits cell-cycle activity and double-strand DNA breaks that precedes neuronal death by deregulating HDAC1. DNA damage triggered phosphorylation of huntingtin/HTT in nuclei of neurons protects neurons against polyglutamine expansion as well as DNA damage mediated toxicity. Phosphorylation of PXN reduces its interaction with PTK2/FAK1 in matrix-cell focal adhesions (MCFA) during oligodendrocytes (OLs) differentiation. Negative regulator of Wnt/beta-catenin signaling pathway. Activator of the GAIT (IFN-gamma-activated inhibitor of translation) pathway, which suppresses expression of a post-transcriptional regulon of proinflammatory genes in myeloid cells; phosphorylates the linker domain of glutamyl-prolyl tRNA synthetase (EPRS) in a IFN-gamma-dependent manner, the initial event in assembly of the GAIT complex. Phosphorylation of SH3GLB1 is required for autophagy induction in starved neurons. Phosphorylation of TONEBP/NFAT5 in response to osmotic stress mediates its rapid nuclear localization. MEF2 is inactivated by phosphorylation in nucleus in response to neurotoxin, thus leading to neuronal apoptosis. APEX1 AP-endodeoxyribonuclease is repressed by phosphorylation, resulting in accumulation of DNA damage and contributing to neuronal death. NOS3 phosphorylation down regulates NOS3-derived nitrite (NO) levels. SRC phosphorylation mediates its ubiquitin-dependent degradation and thus leads to cytoskeletal reorganization. May regulate endothelial cell migration and angiogenesis via the modulation of lamellipodia formation. Involved in dendritic spine morphogenesis by mediating the EFNA1-EPHA4 signaling. The complex p35/CDK5 participates in the regulation of the circadian clock by modulating the function of CLOCK protein: phosphorylates CLOCK at 'Thr-451' and 'Thr-461' and regulates the transcriptional activity of the CLOCK-ARNTL/BMAL1 heterodimer in association with altered stability and subcellular distribution.
Cyclin-dependent kinase 5 activator 1 (CDK5R1, UniProt Q15078)